SLC10A6, solute carrier family 10 (sodium/bile acid cotransporter family), member 6 (Macaca mulatta)
============================================================

Lipid-related gene in the LIPID MAPS Proteome Database (LMP014838). Gene ID 703946.

Alternate names: solute carrier family 10 (sodium/bile acid cotransporter family), member 6;
Map Location: chromosome:5